TYRO3P (Homo sapiens): relations recorded in Comparative Toxicogenomics Database

TYRO3P is affected by butanal [PMID 26079696]; propanal [PMID 26079696]; valproic acid [PMID 29154799].